MNXR145743: reaction in the MetaNetX namespace

Reaction: Mycothiol (oxidized - dimer) (MNXM12305) + NADPH (MNXM738702) = NADP(+) (MNXM5) + 2 mycothiol (MNXM726899)
Not balanced or not checked.

The same reaction in each source database:
- BiGG MYCTR: H+ + Nicotinamide adenine dinucleotide phosphate - reduced + Mycothiol (oxidized - dimer) = Nicotinamide adenine dinucleotide phosphate + 2 Mycothiol (reduced)
